beta(1)-AR receptosome (ADRB1-SAP97-AKAP79-PRKAR2A)
Homo sapiens, CORUM

SAP97 siRNA abolished the ability of the beta(1)-AR to co-immunoprecipitate AKAP79 and SAP97. This indicates that SAP97 probably serves as a bridging molecule between the beta1-AR and the AKAP79-PKA complex.

Functions: receptor recycling; protein phosphorylation; protein targeting; G protein-coupled receptor signaling pathway
Cell line: HEK 293 cells
Purification: coimmunoprecipitation; fluorescent resonance energy transfer
Reference: PMID 17170109

Subunits (4):
- PRKAR2A (protein kinase cAMP-dependent type II regulatory subunit alpha): cAMP-dependent protein kinase type II-alpha regulatory subunit
- DLG1 (discs large MAGUK scaffold protein 1): Disks large homolog 1
- AKAP5 (A-kinase anchoring protein 5): A-kinase anchor protein 5
- ADRB1 (adrenoceptor beta 1): Beta-1 adrenergic receptor
